PAX8 (paired box 8)
Homo sapiens, TRRUST v2

Content: regulatory links found by sentence-based text mining and checked by hand

Activated targets (5):
- E2F1 (E2F transcription factor 1): PMID 21602887
- NCAM1 (neural cell adhesion molecule 1): PMID 8071351
- SLC3A1 (solute carrier family 3 member 1): PMID 15673291
- SLC5A5 (solute carrier family 5 member 5): PMID 14630715, 17614769
- WT1 (WT1 transcription factor): PMID 15961562, 8861958

Repressed targets (3):
- TP53 (tumor protein p53): PMID 8521821
- TG (thyroglobulin): PMID 17614769
- TSHR (thyroid stimulating hormone receptor): PMID 17614769
